PLGRKT (Homo sapiens): relations recorded in Comparative Toxicogenomics Database
Gene-to-gene relations here were derived automatically, often by joining two papers through a shared chemical. They need not mean that one gene acts on the other.

PLGRKT has its state changed by ABCB1 [PMID 25728017, 28903495]; ALAD [PMID 16341691, 19515364, 20510440, 28903495, 30025905, 30081045]; ALDH2 [PMID 28212632, 28903495]; BACH1 [PMID 28903495, 36096218]; GCLM [PMID 25728017, 28903495]; GSTT1 [PMID 25728017, 28903495]; HECTD4 [PMID 28212632, 28903495]; MT2A [PMID 22005883, 28903495]; MYL2 [PMID 28212632, 28903495]; SLC11A2 [PMID 25483413, 28903495]; SLC4A7 [PMID 17687451, 28903495]; STIM1 [PMID 24953315, 28903495]; TRPC1 [PMID 24953315, 28903495]; VDR [PMID 19515364, 20692022, 23433214, 28903495].
PLGRKT is affected by (-)-epigallocatechin 3-gallate [PMID 22079256]; 17beta-estradiol [PMID 23019147]; Resveratrol [PMID 23557933]; benzo[a]pyrene [PMID 26238291, 27901495]; cannabidiol [PMID 27932991]; cobalt dichloride [PMID 19376846]; copper(II) sulfate [PMID 19549813]; crocidolite asbestos [PMID 18687144]; cyclosporin A [PMID 25562108]; dicrotophos [PMID 28302478]; lead(0) [PMID 28903495]; methyl methanesulfonate [PMID 23649840]; paracetamol [PMID 22230336]; potassium chromate [PMID 22079256]; quercitrin [PMID 25193878]; rotenone [PMID 29955902]; sodium dodecyl sulfate [PMID 31734321]; tris(2-butoxyethyl) phosphate [PMID 29024780]; urethane [PMID 28818685]; valproic acid [PMID 25979313]; vorinostat [PMID 27188386].